Pathway: methylglyoxal degradation
Organism: Mesorhizobium japonicum (strain LMG 29417 / CECT 9101 / MAFF 303099) (Mesorhizobium loti (strain MAFF 303099))

Class: Secondary metabolite metabolism

Sub-pathway: (R)-lactate from methylglyoxal
Step 2 of 2: Hydroxyacylglutathione hydrolase, gene gloB (mlr3546), UniProt Q98G02, EC 3.1.2.6
  an S-(2-hydroxyacyl)glutathione + H2O = a 2-hydroxy carboxylate + glutathione + H(+) [RHEA:21864]
  Cofactors: Zn(2+)
  Evidence for the pathway: by sequence model
